Equation: (2E)-geranyl diphosphate + H2O = (S)-alpha-terpineol + diphosphate
Left side:
- (2E)-geranyl diphosphate [geranyl diphosphate(3−)]: CHEBI:58057; formula C10H17O7P2, charge -3; SMILES CC(C)=CCC/C(C)=C/COP(=O)([O-])OP(=O)([O-])[O-]
- H2O [water]: CHEBI:15377; formula H2O, charge 0; SMILES O
Right side:
- (S)-alpha-terpineol [(S)-(−)-α-terpineol]: CHEBI:128; formula C10H18O, charge 0; SMILES CC1=CC[C@@H](C(C)(C)O)CC1
- diphosphate [diphosphate(3−)]: CHEBI:33019; formula HO7P2, charge -3; SMILES O=P([O-])([O-])OP(=O)([O-])O
Reaction SMILES (left to right): CC(C)=CCC/C(C)=C/COP(=O)([O-])OP(=O)([O-])[O-].[H]O[H]>>[H][C@@]1(C(C)(C)O)CC=C(C)CC1.O=P([O-])([O-])OP(=O)([O-])O
Status: approved, chemically balanced.

Enzymes curated in Swiss-Prot (12 proteins, 11 organisms):
- Magnolia grandiflora (Southern magnolia): (B3TPQ7; experimental; PMID:18467455)
- Nicotiana alata (Winged tobacco) (Persian tobacco): TER (H6WZF2; physiological direction left-to-right; experimental; PMID:21527560)
- Nicotiana langsdorffii (Langsdorff's tobacco): TER (H2ELN1; physiological direction left-to-right; experimental; PMID:21527560)
- Nicotiana suaveolens (Australian tobacco): CIN (A5Y5L5; physiological direction left-to-right; experimental; PMID:17611797)
- Pinus banksiana (Jack pine) (Pinus divaricata): TPS-Aterp (R9QMR5; physiological direction left-to-right; experimental; PMID:23679205)
- Pinus contorta (Shore pine) (Lodgepole pine): TPS-1,8cin (R9QMZ0; physiological direction left-to-right; experimental; PMID:23679205)
- Pinus taeda (Loblolly pine): PT10 (Q84KL4; experimental; PMID:12623076)
- Salvia fruticosa (Greek sage): CinS1 (A6XH05; physiological direction left-to-right; experimental; PMID:17557809)
- Thymus caespititius (Cretan thyme) (Origanum caespititium): TPS5 (R4JJJ1; physiological direction left-to-right; experimental; PMID:23624978); TPS5 (R4JQS2; physiological direction left-to-right; experimental; PMID:23624978)
- Vitis vinifera (Grape): (Q6PWU2; experimental; PMID:15184006)
- Zea mays (Maize): TPS26 (A0A1D6LTV0; physiological direction left-to-right; experimental; PMID:18218975)

Literature: PMID:18218975, PMID:15464152, PMID:15184006, PMID:18467455, PMID:12623076

Enzyme classification: EC 4.2.3.111, (-)-alpha-terpineol synthase
Cross-references: MetaCyc RXN-5101; KEGG R06421
Rhea entry RHEA:32551.
